Carboxymethylcellulose sodium (USP)
KEGG drug D01544
Also called: Carmellose sodium (JP19); C.M.C. (TN); Celluvisc (TN)

## Properties
  Formula: C6H12O6. C2H3O2. Na
  Exact mass: 262.0665
  Mol weight: 262.19

## Efficacy
  Laxative, Pharmaceutic aid (suspending, tablet excipient, viscosity-increasing)

## Class
  Gastrointestinal agent
  DG01770  Laxative

## Classification
  Therapeutic category of drugs in Japan > 2  Agents affecting individual organs > 23  Digestive organ agents > 235  Purgatives, clysters > 2359  Others
  Risk category of Japanese OTC drugs > Third-class OTC drugs > Inorganic and organic chemicals > Carmellose
  Drug groups > Gastrointestinal agent > DG01770  Laxative > DG01772  Carmellose
  Drug classes > Gastrointestinal agent > DG01770  Laxative
  Drugs listed in the Japanese Pharmacopoeia > Chemicals

## Comment
  Therapeutic category: 2359
  Chemical structure group: DG01772
  Product (DG01772): D01544<JP>
  Product (mixture): D04802<JP>

## Cross-references
  CAS: 9004-32-4
  PubChem: 7848607
  ChEBI: 31357
  LigandBox: D01544
  J-GLOBAL: J203.770J
